Benzonitrile
KEGG compound C09814
Also called: Phenyl cyanide; Cyanobenzene

Properties:
Formula: C7H5N
Exact mass: 103.0422
Mol weight: 103.12

Reactions:
Benzonitrile + 2 H2O <=> Benzoate + Ammonia (R05591, EC 3.5.5.1)
Benzonitrile + H2O <=> Benzamide (R05596, EC 4.2.1.84)
Thiobenzamide S,S-dioxide <=> Benzonitrile (R07838)

Pathways:
Aminobenzoate degradation (map00627)
Microbial metabolism in diverse environments (map01120)

Cross-references:
CAS: 100-47-0
PubChem: 12002
NIKKAJI: J3.590D
